Reaction: ATP + beta-Alanine + (R)-Pantoate <-> Diphosphate + AMP + (R)-Pantothenate (SABIO-RK)

Escherichia coli: pantoate---beta-alanine ligase (EC 6.3.2.1), panC (P31663). Source: Enzymological properties of pantothenate synthetase from Escherichia coli B (PMID 357689).
  - (R)-Pantoate + beta-Alanine + ATP => Diphosphate + AMP + (R)-Pantothenate; cofactor K+, Mg2+; rate law Michaelis-Menten; pH 10, 30 °C; Km(ATP) 0.0001 M, concentration(K+) 0.015 M, concentration(ATP) 2.5e-05 to 0.0011 M, concentration(beta-Alanine) 0.005 M, concentration((R)-Pantoate) 0.005 M, concentration(unknown compound) 0.0002 mg/ml, concentration(Mg2+) 0.01 M
  - ATP + (R)-Pantoate + beta-Alanine => (R)-Pantothenate + AMP + Diphosphate; cofactor Mg2+, K+; rate law Michaelis-Menten; pH 10, 30 °C; Km(beta-Alanine) 0.00015 M, concentration(ATP) 0.01 M, concentration(unknown compound) 0.0002 mg/ml, concentration(Mg2+) 0.01 M, concentration(beta-Alanine) 2.5e-05 to 0.0011 M, concentration(K+) 0.015 M, concentration((R)-Pantoate) 0.005 M
  - ATP + (R)-Pantoate + beta-Alanine => (R)-Pantothenate + AMP + Diphosphate; cofactor K+, Mg2+; rate law Michaelis-Menten; pH 10, 30 °C; concentration(unknown compound) 0.0002 mg/ml, Km((R)-Pantoate) 6.3e-05 M, concentration(beta-Alanine) 0.005 M, concentration(K+) 0.015 M, concentration((R)-Pantoate) 3e-05 to 0.0011 M, concentration(ATP) 0.01 M, concentration(Mg2+) 0.01 M
  - ATP + (R)-Pantoate + beta-Alanine => AMP + Diphosphate + (R)-Pantothenate; cofactor Mg2+, K+; rate law Michaelis-Menten; pH 10, 30 °C; Km(K+) 0.0055 M, concentration(ATP) 0.01 M, concentration(beta-Alanine) 0.005 M, concentration(Mg2+) 0.01 M, concentration((R)-Pantoate) 0.005 M, concentration(K+) 0.00025 to 0.1 M
  - (R)-Pantoate + ATP + beta-Alanine => AMP + (R)-Pantothenate + Diphosphate; cofactor Mg2+, K+; rate law Michaelis-Menten; pH 10, 30 °C; concentration(beta-Alanine) 0.005 M, concentration((R)-Pantoate) 0.005 M, concentration(K+) 0.015 M, concentration(ATP) 0.01 M, concentration(Mg2+) 0.00025 to 0.02 M, Km(Mg2+) 0.002 M
Mycobacterium tuberculosis: pantoate---beta-alanine ligase (EC 6.3.2.1), panC (P9WIL5). Source: Steady-State and Pre-Steady-State Kinetic Analysis of Mycobacterium tuberculosis Pantothenate Synthetase (PMID 11669627).
  - beta-Alanine + (R)-Pantoate + ATP => Diphosphate + (R)-Pantothenate + AMP; rate law Ping Pong Bi Bi; recombinant; pH 7.8, 25 °C; Km(beta-Alanine) 0.0008 ± 0.0001 M, kcat 3.4 ± 0.2 s^-1, concentration(beta-Alanine) 0 to 0.005 M, kcat/Km(ATP) 1.3e+06 M^-1 s^-1, Km(ATP) 0.0026 ± 0.0004 M, concentration(ATP) 0 to 0.01 M, concentration((R)-Pantoate) 0.005 M, kcat/Km(beta-Alanine) 4.3e+06 M^-1 s^-1
  - (R)-Pantoate + beta-Alanine + ATP => Diphosphate + AMP + (R)-Pantothenate; rate law Noncompetitive inhibition; recombinant; pH 7.8, 25 °C; Ki((R)-Pantothenate) 0.0135 ± 0.0049 M, Ki((R)-Pantothenate) 0.0045 ± 0.0017 M, concentration(ATP) 0.01 M, Km(beta-Alanine) 0.0008 ± 0.0001 M, kcat 3.4 ± 0.2 s^-1, concentration((R)-Pantoate) 0.005 M, concentration(beta-Alanine) 0 to 0.005 M
  - ATP + beta-Alanine + (R)-Pantoate => Diphosphate + (R)-Pantothenate + AMP; rate law Uncompetitive inhibition; recombinant; pH 7.8, 25 °C; concentration(beta-Alanine) 0.005 M, concentration(ATP) 0.01 M, kcat 3.4 ± 0.2 s^-1, Km((R)-Pantoate) 0.00013 ± 3e-05 M, concentration((R)-Pantoate) 0 to 0.005 M, Ki((R)-Pantothenate) 0.0057 ± 0.0008 M
  - ATP + (R)-Pantoate + beta-Alanine => (R)-Pantothenate + Diphosphate + AMP; rate law Uncompetitive inhibition; recombinant; pH 7.8, 25 °C; concentration(beta-Alanine) 0.005 M, concentration(ATP) 0 to 0.01 M, Ki((R)-Pantothenate) 0.0076 ± 0.0011 M, kcat 3.4 ± 0.2 s^-1, concentration((R)-Pantoate) 0.005 M, Km(ATP) 0.00013 ± 3e-05 M
  - (R)-Pantoate + ATP + beta-Alanine => Diphosphate + AMP + (R)-Pantothenate; inhibited by alpha,beta-Methylene ATP; rate law Uncompetitive inhibition; recombinant; pH 7.8, 25 °C; concentration(ATP) 0.0005 M, Ki(alpha,beta-Methylene ATP) 0.00042 ± 5e-05 M, kcat 3.4 ± 0.2 s^-1, Km(beta-Alanine) 0.0008 ± 0.0001 M, concentration(beta-Alanine) 0 to 0.005 M, concentration((R)-Pantoate) 0.005 M
  - ATP + (R)-Pantoate + beta-Alanine => AMP + Diphosphate + (R)-Pantothenate; inhibited by alpha,beta-Methylene ATP; rate law Noncompetitive inhibition; recombinant; pH 7.8, 25 °C; Ki(alpha,beta-Methylene ATP) 0.00036 ± 5e-05 M, concentration(ATP) 0.0005 M, Ki(alpha,beta-Methylene ATP) 0.00023 ± 0.0001 M, concentration(beta-Alanine) 0.005 M, concentration((R)-Pantoate) 0 to 0.005 M, kcat 3.4 ± 0.2 s^-1, Km((R)-Pantoate) 0.00013 ± 3e-05 M
  - beta-Alanine + ATP + (R)-Pantoate => AMP + Diphosphate + (R)-Pantothenate; inhibited by alpha,beta-Methylene ATP; rate law Competitive inhibition; recombinant; pH 7.8, 25 °C; Ki(alpha,beta-Methylene ATP) 0.00029 ± 3e-05 M, concentration((R)-Pantoate) 0.005 M, kcat 3.4 ± 0.2 s^-1, concentration(beta-Alanine) 0.005 M, Km(ATP) 0.0026 ± 0.0004 M, concentration(ATP) 0 to 0.01 M
  - (R)-Pantoate + ATP + beta-Alanine => (R)-Pantothenate + AMP + Diphosphate; rate law Ping Pong Bi Bi; recombinant; pH 7.8, 25 °C; kcat/Km(beta-Alanine) 4300 M^-1 s^-1, Km((R)-Pantoate) 0.00013 ± 3e-05 M, concentration((R)-Pantoate) 0 to 0.005 M, kcat 3.4 ± 0.2 s^-1, concentration(beta-Alanine) 0 to 0.005 M, kcat/Km((R)-Pantoate) 2600 M^-1 s^-1, Km(beta-Alanine) 0.0008 ± 0.0001 M, concentration(ATP) 0.01 M